galaxolide
Homo sapiens, Comparative Toxicogenomics Database, MeSH C033119

Galaxolide results in increased expression of mRNA:
- EGFR, HIF1A, IL6, JAK2, MMP3, MMP9, SNAI1, SNAI2, STAT3, VEGFA, VIM, ZEB1 (PMID 34687775)

Galaxolide results in decreased expression of mRNA:
- MIR17, MIR19B1, MIR20A, MIR92A1 (PMID 34687775)

Galaxolide results in decreased activity of protein:
- CES1 (PMID 22489002)
- CYP17A1 (PMID 23084589)

Galaxolide results in decreased expression of:
- CYP21A2, HSD3B2 (PMID 23084589)

Galaxolide results in increased activity of protein:
- CYP17A1 (PMID 23084589)

Galaxolide results in increased expression of protein:
- MMP9 (PMID 34687775)

Interactions in context:
- galaxolide binds to and results in decreased activity of AR protein (PMID 15537743, 17762842)
- galaxolide inhibits the reaction [Metribolone results in increased activity of AR protein] (PMID 29427707)
- [galaxolide co-treated with Cyclic AMP] results in decreased activity of CYP17A1 protein (PMID 23084589)
- [galaxolide co-treated with Cyclic AMP] results in increased activity of CYP17A1 protein (PMID 23084589)
- [galaxolide results in decreased expression of [HSD3B2 co-treated with CYP21A2]] which results in decreased chemical synthesis of Hydrocortisone (PMID 23084589)
- [galaxolide results in decreased expression of [HSD3B2 co-treated with CYP21A2]] which results in decreased chemical synthesis of Progesterone (PMID 23084589)
- [galaxolide co-treated with acetyl methyl tetramethyl tetralin] results in increased expression of EGFR mRNA (PMID 34687775)
- galaxolide binds to and results in increased activity of ESR1 protein (PMID 17762842)
- galaxolide binds to and results in decreased activity of ESR2 protein (PMID 15537743)
- [galaxolide co-treated with acetyl methyl tetramethyl tetralin] results in increased expression of HIF1A mRNA (PMID 34687775)
- galaxolide inhibits the reaction [acetyl methyl tetramethyl tetralin results in increased expression of HIF1A mRNA] (PMID 34687775)
- galaxolide inhibits the reaction [acetyl methyl tetramethyl tetralin results in increased expression of HIF1A protein] (PMID 34687775)
- [galaxolide co-treated with acetyl methyl tetramethyl tetralin] results in increased expression of IL6 mRNA (PMID 34687775)
- [galaxolide co-treated with acetyl methyl tetramethyl tetralin] results in increased expression of JAK2 mRNA (PMID 34687775)
- [galaxolide co-treated with acetyl methyl tetramethyl tetralin] results in increased expression of KDR mRNA (PMID 34687775)
- [galaxolide co-treated with acetyl methyl tetramethyl tetralin] results in increased expression of MIR155 mRNA (PMID 34687775)
- galaxolide inhibits the reaction [acetyl methyl tetramethyl tetralin results in increased expression of MIR155 mRNA] (PMID 34687775)
- [galaxolide co-treated with acetyl methyl tetramethyl tetralin] results in decreased expression of MIR17 mRNA (PMID 34687775)
- [galaxolide co-treated with acetyl methyl tetramethyl tetralin] results in decreased expression of MIR19B1 mRNA (PMID 34687775)
- [galaxolide co-treated with acetyl methyl tetramethyl tetralin] results in decreased expression of MIR20A mRNA (PMID 34687775)
- [galaxolide co-treated with acetyl methyl tetramethyl tetralin] results in decreased expression of MIR92A1 mRNA (PMID 34687775)
- [galaxolide co-treated with acetyl methyl tetramethyl tetralin] results in increased expression of MIR93 mRNA (PMID 34687775)
- galaxolide promotes the reaction [acetyl methyl tetramethyl tetralin results in increased expression of MIR93 mRNA] (PMID 34687775)
- [galaxolide co-treated with acetyl methyl tetramethyl tetralin] results in increased expression of MMP3 mRNA (PMID 34687775)
- [galaxolide co-treated with acetyl methyl tetramethyl tetralin] results in increased expression of MMP9 mRNA (PMID 34687775)
- [galaxolide co-treated with acetyl methyl tetramethyl tetralin] results in increased expression of MMP9 protein (PMID 34687775)
- galaxolide binds to and results in decreased activity of PGR protein (PMID 15537743)
- [galaxolide co-treated with acetyl methyl tetramethyl tetralin] results in increased expression of SNAI1 mRNA (PMID 34687775)
- [galaxolide co-treated with acetyl methyl tetramethyl tetralin] results in increased expression of SNAI2 mRNA (PMID 34687775)
- galaxolide promotes the reaction [acetyl methyl tetramethyl tetralin results in increased expression of SNAI2 mRNA] (PMID 34687775)
- [galaxolide co-treated with acetyl methyl tetramethyl tetralin] results in increased expression of STAT3 mRNA (PMID 34687775)
- [galaxolide co-treated with acetyl methyl tetramethyl tetralin] results in increased expression of VEGFA mRNA (PMID 34687775)
- galaxolide inhibits the reaction [acetyl methyl tetramethyl tetralin results in increased expression of VEGFA protein] (PMID 34687775)
- [galaxolide co-treated with acetyl methyl tetramethyl tetralin] results in increased expression of VIM mRNA (PMID 34687775)
- galaxolide inhibits the reaction [acetyl methyl tetramethyl tetralin results in increased expression of VIM mRNA] (PMID 34687775)
- acetyl methyl tetramethyl tetralin promotes the reaction [galaxolide results in increased expression of ZEB1 mRNA] (PMID 34687775)
- galaxolide promotes the reaction [acetyl methyl tetramethyl tetralin results in increased expression of ZEB1 mRNA] (PMID 34687775)

Effects on cell and tissue processes:
- [galaxolide co-treated with acetyl methyl tetramethyl tetralin] results in increased cell chemotaxis, in Brain, Cell Line, Tumor, Spheroids, Cellular (PMID 34687775)
- [galaxolide co-treated with acetyl methyl tetramethyl tetralin] results in increased cellular response to DNA damage stimulus, in Brain, Cell Line, Tumor (PMID 34687775)
- galaxolide results in increased cellular response to DNA damage stimulus, in Brain, Cell Line, Tumor (PMID 34687775)
- [galaxolide co-treated with acetyl methyl tetramethyl tetralin] results in increased wound healing, spreading of cells, in Brain, Cell Line, Tumor (PMID 34687775)
- galaxolide results in increased wound healing, spreading of cells, in Brain, Cell Line, Tumor (PMID 34687775)
